MNXR162587: 2.7.7.40-RXN

Reaction: PMF [side 1] + CDP-L-ribitol [side 2] + diphosphate [side 2] = PMF [side 2] + CTP [side 2] + D-ribitol 5-phosphate [side 2]
Mass and charge balanced. Transport between compartments.
EC numbers: 2.7.7.40 (D-ribitol-5-phosphate cytidylyltransferase)

The same reaction in each source database:
- BiGG RIBCTR (2.7.7.40-RXN): CTP C9H12N3O14P3 [cytosol] + H+ [cytosol] + D-ribitol 5-phosphate [cytosol] = Diphosphate [cytosol] + H+ [periplasm] + CDP-ribitol(2-) [cytosol]
